EC 1.1.1.27: L-lactate dehydrogenase (BRENDA) (part 4 of 11)
Reaction: (S)-lactate + NAD+ = pyruvate + NADH + H+

Protein in Sus scrofa: studied in [Zheng 2003, Terlecki 2006, Svedruzic 2006, Qiu 2007, Terlecki 2007, Zhadin 2008, Deng 2008, Paventi 2017]; LDHB (P00336), LDHA (P00339) (LDHB (P00336): LDHB; LDHA (P00339): LDHA) [Goto 2016]
Natural substrates and products in Sus scrofa: pyruvate + NADH + H+ -> (S)-lactate + NAD+ (D-glyceraldehyde-3-phosphate dehydrogenase and L-lactate dehydrogenase have a functional interaction that can affect NAD+/NADH metabolism and glycolysis in living cells) [Svedruzic 2006]; (S)-lactate + NAD+ <=> pyruvate + NADH + H+ [Qiu 2007, Terlecki 2007, Goto 2016]; pyruvate + NADH + H+ <=> (S)-lactate + NAD+ [Goto 2016]
Substrates and products in Sus scrofa: pyruvate + NADH + H+ -> (S)-lactate + NAD+ [Terlecki 2006, Svedruzic 2006]; the heart-type isozyme interacts with liposomes made of acidic phospholipids, such as phosphatidylserine or cardiolipin, most effectively at low pH close to the isoelectric point of the isozyme of pH 5.5 strongly involving the enzyme's NADH-cofactor binding site, no interaction with liposomes of the muscle-type isozyme, overview [Terlecki 2007]; L-lactate + NAD+ -> pyruvate + NADH + H+ (an encounter complex is formed between LDH-NAD+ and lactate, collapses to form a chemically active species and loop closure/opening steps) [Zhadin 2008]; pyruvate + NADH + H+ -> L-lactate + NAD+ (an encounter complex is formed between LDH-NADH and pyruvate, collapses to form a chemically active species and loop closure/opening steps) [Zhadin 2008]; pyruvate + NADH + H+ -> lactate + NAD+ [Zhadin 2008]; oxamate + NADH -> ? (two distinct active site LDH/NADH-oxamate complex conformations, a major populated structure wherein all significant hydrogen-bonding patterns are formed at the active site between protein and bound ligand necessary for the catalytically productive Michaelis complex and, a minor structure in a configuration of the active site that is unfavorable to carry out catalyzed chemistry. This latter structure likely simulates a dead-end complex in the reaction mixture. The evolution of the encounter complex between LDH/NADH and oxamate collapses via a branched reaction pathway to form the major and minor bound species. Once the encounter complex is formed between LDH/NADH and substrate, the ternary protein-ligand complex appears to fold to form a compact productive complex in an all or nothing like fashion with all the important molecular interactions coming together at the same time) [Deng 2008]; pyruvate + NADH + H+ <=> (S)-lactate + NAD+ [Paventi 2017]
Cofactors in Sus scrofa: NADH [Terlecki 2006, Svedruzic 2006, Qiu 2007, Zhadin 2008, Deng 2008, Goto 2016]; NAD+ [Qiu 2007, Terlecki 2007, Goto 2016]; NADH (the NADH-cofactor binding site of heart LDH is involved in the interaction of the isozyme with liposomes made of acidic phospholipids, overview) [Terlecki 2007]
Inhibitors (-) in Sus scrofa: o-phthalaldehyde (modification not only results in inactivation of the enzyme, but also leads to the enzymes dissociation and partial unfolding) [Zheng 2003]; cardiolipin (IC50: 0.00005 mM, interaction with acidic phospholipids is most efficient at pH values below pH 6.5) [Terlecki 2006]; phosphatidylserine (IC50: 0.0013 mM, interaction with acidic phospholipids is most efficient at pH values below pH 6.5) [Terlecki 2006]; oxamate [Qiu 2007]; NADH, NAD+, ATP, ADP, AMP, and pyruvate inhibit the interaction of the heart-type isozyme with acidic phospholipid liposomes, potency in descending order. NADP+, GTP, CTP, UTP and lactate are ineffective, overview [Terlecki 2007]; hydroxychloroquine [Goto 2016]; oxamate (0.1 mM, inhibition of NADH oxidation rate by about 60%) [Paventi 2017]
Ki in Sus scrofa: inhibition kinetics [Qiu 2007]
IC50 in Sus scrofa: 0.00005 mM for cardiolipin (IC50: 0.00005 mM, interaction with acidic phospholipids is most efficient at pH values below pH 6.5) [Terlecki 2006]; 0.0013 mM for phosphatidylserine (IC50: 0.0013 mM, interaction with acidic phospholipids is most efficient at pH values below pH 6.5) [Terlecki 2006]
KM in Sus scrofa: stopped-flow kinetics, steady-state kinetics, and thermodynamics of free and NADH-bound enzyme, overview [Qiu 2007]; 0.15 mM for pyruvate [Zhadin 2008]; 3.3 mM for Lactate [Zhadin 2008]; Michaelis-Menten and Hanes-Woolf kinetic analysis and thermodynamics of isozymes H4, M4, and H2M2, overview. The Km values for heteroterameric H2M2-mediated catalysis of pyruvate or lactate are between those for the homotetrameric isozymes, M4 and H4, whereas the Vmax values are similar. The Km and Vmax values for H2M2-mediated catalysis of NADH are not significantly different among LDH isozymes. The values for activation energy and van't Hoff enthalpy changes for pyruvate reduction of H2M2 are between those for the homotetrameric isozymes. The temperature for half residual activity of H2M2 is closer to that for M4 than for H4 [Goto 2016]; 0.0026 mM for (S)-lactate (pH 8.5, 25°C, isozyme H4) [Goto 2016]; 0.0057 mM for (S)-lactate (pH 8.5, 25°C, isozyme H2M2) [Goto 2016]; 0.0127 mM for NADH (pH 8.5, 25°C, isozyme H2M2) [Goto 2016]; 0.0137 mM for NADH (pH 8.5, 25°C, isozyme H4) [Goto 2016]; 0.0142 mM for (S)-lactate (pH 8.5, 25°C, isozyme M4) [Goto 2016]; 0.0156 mM for NADH (pH 8.5, 25°C, isozyme M4) [Goto 2016]; 0.0468 mM for pyruvate (pH 8.5, 25°C, isozyme H4) [Goto 2016]; 0.0653 mM for pyruvate (pH 8.5, 25°C, isozyme H2M2) [Goto 2016]; 0.13 mM for pyruvate (pH 8.5, 25°C, isozyme M4) [Goto 2016]; for pyruvate (the enzyme shows hyperbolic dependence on the substrate concentration) [Paventi 2017]
kcat in Sus scrofa: for pyruvate (the enzyme shows hyperbolic dependence on the substrate concentration) [Paventi 2017]
Specific activity in Sus scrofa: the enzyme shows hyperbolic dependence on the substrate concentration [Paventi 2017]
Function in Sus scrofa: metabolism (lactate dehydrogenase (LDH) is a glycolytic enzyme that catalyzes the final step of glycolysis and produces NAD+) [Goto 2016]
Localisation in Sus scrofa: mitochondrion (mL-LDH is restricted in inner compartment) [Paventi 2017]
Source tissue in Sus scrofa: heart [Zheng 2003, Svedruzic 2006, Qiu 2007, Zhadin 2008, Deng 2008]; skeletal muscle [Terlecki 2006]; muscle [Svedruzic 2006]; commercial preparation [Terlecki 2007]; heart (heart-type isozyme) [Terlecki 2007]; skeletal muscle (muscle-type isozyme, i.e. M4 isoform) [Terlecki 2007]; brain (contains a skeletal muscle type and heart type mixed heterotetrameric enzyme, H2M2) [Goto 2016]; erythrocyte [Goto 2016]; eye [Goto 2016]; heart (contains a heart type homotetrameric enzyme, H4) [Goto 2016]; kidney [Goto 2016]; liver [Goto 2016, Paventi 2017]; lung [Goto 2016]; in somatic cells, LDH forms homotetramers and heterotetramers that are encoded by two different genes: LDHA (skeletal muscle type, M) and LDHB (heart type, H) [Goto 2016]; skeletal muscle (contains a skeletal muscle type homotetrameric enzyme, M4) [Goto 2016]; spleen [Goto 2016]; stomach [Goto 2016]
Subunits in Sus scrofa: tetramer (heart-type isozyme) [Terlecki 2007]; heterotetramer (the heterotetrameric LDH (H2M2) from swine brain is formed by two subunit of LDHA and two subunits of LDHB) [Goto 2016]; in somatic cells, LDH forms homotetramers and heterotetramers that are encoded by two different genes: LDHA is the skeletal muscle type, M, isozyme, and LDHB is the heart type, H, isozyme [Goto 2016]
Molecular weight in Sus scrofa: 35000 Da (SDS-PAGE) [Paventi 2017]
pH optimum in Sus scrofa: 7.5 (assay at) [Terlecki 2007]; 8.5 (assay at) [Goto 2016]; 7.2 [Paventi 2017]
Temperature optimum in Sus scrofa: 25 °C (assay at) [Terlecki 2007, Goto 2016, Paventi 2017]
pI in Sus scrofa: 5.5 (heart-type isozyme) [Terlecki 2007]
Stability in Sus scrofa: modification by o-phthalaldehyde not only results in inactivation of the enzyme, but also leads to the enzymes dissociation and partial unfolding [Zheng 2003]
Cloning in Sus scrofa: in somatic cells, LDH forms homotetramers and heterotetramers that are encoded by two different genes: LDHA (skeletal muscle type, M) and LDHB (heart type, H) [Goto 2016]
Names used in Sus scrofa: H4-L-lactate dehydrogenase [Qiu 2007]; LDH [Qiu 2007, Terlecki 2007, Zhadin 2008, Deng 2008, Goto 2016]; heart LDH [Terlecki 2007]; lactate dehydrogenase [Terlecki 2007, Zhadin 2008, Deng 2008, Goto 2016]; muscle LDH [Terlecki 2007]; LdhA (skeletal muscle type isozyme) [Goto 2016]; LDHB (heart type isozyme) [Goto 2016]; mL-LDH [Paventi 2017]

Protein in Geobacillus stearothermophilus: studied in [Cameron 1994, Ferrer 2005, Prachayasittikul 2006, Waldvogel 1987, Binay 2007]; ldh (P00344) [Flores 2005]; ldh (P00344) (gene ldh) [Yin 2007]; ldh (P00344) (i.e. Geobacillus stearothermophilus) [Nie 2016]
Reaction and mechanism in Geobacillus stearothermophilus: (S)-lactate + NAD+ = pyruvate + NADH + H+ (the NAD (H)-dependent L-LDH catalyzes the reduction of pyruvate by an ordered catalytic mechanism, catalytic cycle, overview) [Binay 2007]
Natural substrates and products in Geobacillus stearothermophilus: (S)-lactate + NAD+ <=> pyruvate + NADH + H+ [Binay 2007, Yin 2007, Nie 2016]; pyruvate + NADH + H+ <=> (S)-lactate + NAD+ [Nie 2016]
Substrates and products in Geobacillus stearothermophilus: pyruvate + NADH + H+ -> (S)-lactate + NAD+ (study of the dependence of the chemical reaction mechanism of lactate dehydrogenase on the protonation state of titratable residues and on the level of the quantum mechanical description by means of hybrid quantum-mechanical methods) [Ferrer 2005]; (S)-lactate + NAD+ -> pyruvate + NADH + H+ (wild-type enzyme is specific for NAD+. Mutant enzyme F16Q/I37K/D38SC81S/N85R utilizes NADP+ better than wild-type enzyme, prefers NADP+ to NAD+. Mutant F16Q/C81S/N85R utilizes NAD+ better than wild-type enzyme, weakly active with NADP+) [Flores 2005]; (S)-lactate + NADP+ -> pyruvate + NADPH + H+ (wild-type enzyme is specific for NAD+. Mutant enzyme F16Q/I37K/D38SC81S/N85R utilizes NADP+ better than wild-type enzyme, prefers NADP+ to NAD+. Mutant F16Q/C81S/N85R utilizes NAD+ better than wild-type enzyme, weakly active with NADP+) [Flores 2005]; pyruvate + NADH + H+ -> (S)-lactate + NAD+ [Waldvogel 1987]; (S)-lactate + NAD+ <=> pyruvate + NADH + H+ (residues I12, R81, M85, G210, and V214 determine the enzyme's substrate specificity) [Yin 2007]; substrate analogue oxamate is isoelectric and isosteric to pyruvate and has binding kinetics very similar to that of pyruvate. As the substrate approaches the catalytic site, a catalytically key surface loop (residues 98-110) closes over the ligand, bringing residue Arg109 into hydrogen bonding contact with ligand, water leaves the pocket, and the pocket geometry rearranges to allow for favorable interactions between the cofactor and the ligand, which facilitates on-enzyme catalysis [Nie 2016]
Cofactors in Geobacillus stearothermophilus: NADH [Ferrer 2005, Yin 2007]; NAD+ (wild-type enzyme is specific for NAD+. Mutant enzyme F16Q/I37K/D38SC81S/N85R utilizes NADP+ better than wild-type enzyme, prefers NADP+ to NAD+. Mutant F16Q/C81S/N85R utilizes NAD+ better than wild-type enzyme, weakly active wth NADP+) [Flores 2005]; NADP+ (wild-type enzyme is specific for NAD+. Mutant enzyme F16Q/I37K/D38SC81S/N85R utilizes NADP+ better than wild-type enzyme, prefers NADP+ to NAD+. Mutant F16Q/C81S/N85R utilizes NAD+ better than wild-type enzyme, weakly active wth NADP+) [Flores 2005]; NAD+ (the coenzyme is in an open conformation and the adenine ribose ring of it is surrounded by Asp 38, Val 39, and Gly 99. Asp 38 and Gly 99 give some specificity to the adenine orientation, overview) [Binay 2007]; NADH (the coenzyme is in an open conformation and the adenine ribose ring of it is surrounded by Asp 38, Val 39, and Gly 99. Asp 38 and Gly 99 give some specificity to the adenine orientation, Asp 38 is an important residue in stabilizing NADH binding, overview) [Binay 2007]; NAD+ [Yin 2007, Nie 2016]; NADH (kinetic modelling of NADH binding to the enzyme, overview) [Nie 2016]
Activators (+) in Geobacillus stearothermophilus: D-fructose 1,6-diphosphate (activates wild-type enzyme and mutant enzymes F16Q/I37K/D38SC81S/N85R and F16Q/C81S/N85R) [Flores 2005]; D-fructose 1,6-bisphosphate (activates wild-type enzyme) [Waldvogel 1987]; D-fructose 1,6-bisphosphate (activates the pyruvate reduction) [Binay 2007]; fructose 1,6-bisphosphate (assures that the protein forms tetrameric uniformity and serves as an allosteric activator of the enzyme) [Nie 2016]
Inhibitors (-) in Geobacillus stearothermophilus: D-fructose 1,6-bisphosphate (slightly inhibits activity of hybrid enzyme constructed from fragments of the LDH genes from Bacillus stearothermophilus (coding for aa 15-100) and Bacillus megaterium (coding for aa 101-331)) [Waldvogel 1987]; NAD+ (substrate inhibition due to an abortive NAD+-pyruvate complex reducing the steady state concentration of functional LDH) [Binay 2007]; pyruvate (substrate inhibition due to an abortive NAD+-pyruvate complex reducing the steady state concentration of functional LDH) [Binay 2007]
Ki in Geobacillus stearothermophilus: 10.9 mM for pyruvate (pH 6.0, 25°C, recombinant wild-type enzyme in presence of fructose 1,6-bisphosphate) [Binay 2007]; 31.1 mM for pyruvate (pH 6.0, 25°C, recombinant mutant D38R in presence of fructose 1,6-bisphosphate) [Binay 2007]
KM in Geobacillus stearothermophilus: 0.0081 mM for NAD+ (25°C, pH 8, mutant enzyme F16Q/C81S/N85R, activated by fructose 1,6-diphosphate) [Flores 2005]; 0.105 mM for NAD+ (25°C, pH 8, wild-type enzyme, activated by fructose 1,6-diphosphate) [Flores 2005]; 4.7 mM for NADP+ (25°C, pH 8, mutant enzyme F16Q/I37K/D38SC81S/N85R, activated by fructose 1,6-diphosphate) [Flores 2005]; 0.05 mM for NADH (measured without D-fructose 1,6-bisphosphate, wild-type enzyme) [Waldvogel 1987]; 0.08 mM for NADH (measured with D-fructose 1,6-bisphosphate, wild-type enzyme) [Waldvogel 1987]; 0.19 mM for NADH (measured with D-fructose 1,6-bisphosphate) [Waldvogel 1987]; 0.19 mM for NADH (measured without D-fructose 1,6-bisphosphate, hybrid enzyme constructed from fragments of the LDH genes from Bacillus stearothermophilus (coding for aa 15-100) and Bacillus megaterium (coding for aa 101-331)) [Waldvogel 1987]; 0.2 mM for pyruvate (measured with D-fructose 1,6-bisphosphate, wild-type enzyme) [Waldvogel 1987]; 6.8 mM for pyruvate (measured with D-fructose 1,6-bisphosphate, hybrid enzyme constructed from fragments of the LDH genes from Bacillus stearothermophilus (coding for aa 15-100) and Bacillus megaterium (coding for aa 101-331)) [Waldvogel 1987]; 7 mM for pyruvate (measured without D-fructose 1,6-bisphosphate, hybrid enzyme constructed from fragments of the LDH genes from Bacillus stearothermophilus (coding for aa 15-100) and Bacillus megaterium (coding for aa 101-331)) [Waldvogel 1987]; 13 mM for pyruvate (measured without D-fructose 1,6-bisphosphate, wild-type enzyme) [Waldvogel 1987]; 2.76 mM for pyruvate (pH 6.0, 25°C, recombinant wild-type enzyme in presence of fructose 1,6-bisphosphate) [Binay 2007]; 3.7 mM for pyruvate (pH 6.0, 25°C, recombinant mutant D38R in presence of fructose 1,6-bisphosphate) [Binay 2007]; 19.3 mM for pyruvate (pH 6.0, 25°C, recombinant mutant D38R in absence of fructose 1,6-bisphosphate) [Binay 2007]; 32 mM for pyruvate (pH 6.0, 25°C, recombinant wild-type enzyme in absence of fructose 1,6-bisphosphate) [Binay 2007]; 0.06 mM for pyruvate (pH 6.0, 25°C, recombinant wild-type enzyme) [Yin 2007]; Michaelis-Menten kinetic modelling, detailed overview. NADH can bind only to the open-loop apoenzyme, substrate analogue oxamate can bind only to the bsLDH·NADH binary complex in the open-loop conformation, and oxamate binding is followed by closing of the active site loop preventing oxamate unbinding. The open and closed states of the loop are in dynamic equilibrium and interconvert on the submillisecond time scale. This interconversion strongly accelerates with an increase in temperature because of significant enthalpy barriers. Binding of NADH to bsLDH results in minor changes of the loop dynamics and does not shift the open-closed equilibrium, but binding of the oxamate substrate mimic shifts this equilibrium to the closed state. At high excess oxamate concentrations where all active sites are nearly saturated with the substrate mimic, all active site mobile loops are mainly closed, kinetic analysis, overview [Nie 2016]
kcat in Geobacillus stearothermophilus: 23 s-1 for NAD+ (25°C, pH 8, mutant enzyme F16Q/C81S/N85R, activated by fructose 1,6-diphosphate) [Flores 2005]; 23 s-1 for NAD+ (25°C, pH 8, mutant enzyme F16Q/I37K/D38SC81S/N85R, activated by fructose 1,6-diphosphate) [Flores 2005]; 32 s-1 for NAD+ (25°C, pH 8, wild-type enzyme, activated by fructose 1,6-diphosphate) [Flores 2005]; 21.1 s-1 for pyruvate (pH 6.0, 25°C, recombinant wild-type enzyme in presence of fructose 1,6-bisphosphate) [Binay 2007]; 178.4 s-1 for pyruvate (pH 6.0, 25°C, recombinant mutant D38R in presence of fructose 1,6-bisphosphate) [Binay 2007]; 194.9 s-1 for pyruvate (pH 6.0, 25°C, recombinant mutant D38R in absence of fructose 1,6-bisphosphate) [Binay 2007]; 327.2 s-1 for pyruvate (pH 6.0, 25°C, recombinant wild-type enzyme in absence of fructose 1,6-bisphosphate) [Binay 2007]; 250 s-1 for pyruvate (pH 6.0, 25°C, recombinant wild-type enzyme) [Yin 2007]
Variants in Geobacillus stearothermophilus: a mutant into which an additional loop has been engineered in order to prevent tetramerization [Cameron 1994]; F16Q/C81S/N85R (catalytic efficiency is higher than that of wild-type enzyme, utilizes NAD+ better than wild-type enzyme, weakly active wth NADP+) [Flores 2005]; F16Q/I37K/D38S/C81S/N85R (utilizes NADP+ better than wild-type enzyme, prefers NADP+ to NAD+) [Flores 2005]; S100M (a hybrid gene is constructed from fragments of the LDH genes from Bacillus stearothermophilus (coding for aa 15-100) and Bacillus megaterium (coding for aa 101-331). The hybrid LDH, named S100M, is more thermostable than Bacillus megaterium LDH, less thermostable than Bacillus stearothermophilus LDH and unlike the two wild-type enzymes, it can not be activated by D-fructose 1,6-bisphosphate) [Waldvogel 1987]; D38E (site-directed mutagenesis, the mutant shows a twofold reduced substrate inhibition by pyruvate compared to the wild-type enzyme) [Binay 2007]; D38R (site-directed mutagenesis, the mutant shows a threefold reduced substrate inhibition by pyruvate compared to the wild-type enzyme) [Binay 2007]; the malate dehydrogenase, EC 1.1.1.37, mutant I12V/R81Q/M85E/G210A/V214I shows a substrate specificity that is switched from malate dehydrogenase to that of lactate dehydrogenase, overview [Yin 2007]
pH optimum in Geobacillus stearothermophilus: 6 (assay at, reduction reaction) [Binay 2007]; 6 (assay at) [Yin 2007, Nie 2016]
Temperature optimum in Geobacillus stearothermophilus: 25 °C (assay at, reduction reaction) [Binay 2007]; 25 °C (assay at) [Yin 2007]; 20-40 °C (assay at) [Nie 2016]
Thermal stability in Geobacillus stearothermophilus: a hybrid gene is constructed from fragments of the LDH genes from Bacillus stearothermophilus (coding for aa 15-100) and Bacillus megaterium (coding for aa 101-331). The hybrid LDH, named S100M, is more thermostable than Bacillus megaterium LDH, less thermostable than Bacillus stearothermophilus LDH and unlike the two wild-type enzymes, it can not be activated by D-fructose 1,6-bisphosphate [Waldvogel 1987]; 58 °C (30 min, stable up to A hybrid gene is constructed from fragments of the LDH genes from Bacillus stearothermophilus (coding for aa 15-100) and Bacillus megaterium (coding for aa 101-331). The hybrid LDH is named S100M) [Waldvogel 1987]; 74 °C (30 min, stable up to) [Waldvogel 1987]
Crystal structure in Geobacillus stearothermophilus: crystal structure of a mutant into which an additional loop has been engineered in order to prevent tetramerization [Cameron 1994]
Cloning in Geobacillus stearothermophilus: a chimeric bifunctional enzyme composing of galactose dehydrogenase from Pseudomonas fluorescens and lactate dehydrogenase from Bacillus stearothermophilus is successfully constructed and expressed in Escherichia coli [Prachayasittikul 2006]; expression in Escherichia coli HB101 using a pEMBL vector. The gene is strongly expressed in the vector used if the orientation of the insert allows the LDH promoter and the vector's lac promoter to direct transcription in the same direction [Waldvogel 1987]; expression of wild-type and mutant enzymes in Escherichia coli strain JM109 [Binay 2007]
Purification in Geobacillus stearothermophilus: recombinant wild-type and mutant enzymes from Escherichia coli strain JM109 by ion-exchange chromatography and affinity chromatography, respectively [Binay 2007]
Application in Geobacillus stearothermophilus: biotechnology (a chimeric bifunctional enzyme composing of galactose dehydrogenase from Pseudomonas fluorescens and lactate dehydrogenase from Bacillus stearothermophilus is successfully constructed. The chimeric enzyme is able to recycle NAD with a continuous production of lactate without any externally added NADH) [Prachayasittikul 2006]; synthesis (the enzyme has a commercial significance, as it can be used to produce chiral building blocks for the synthesis of key pharmaceuticals and agrochemicals, optimization of enzyme reaction by engineering to eliminate the substrate inhibition) [Binay 2007]
Names used in Geobacillus stearothermophilus: LDH [Binay 2007, Yin 2007, Nie 2016]; lactate dehydrogenase [Yin 2007, Nie 2016]

Protein in Enterococcus mundtii: ldh (A0A1A6GB48) (isolated from Brassica rapa L. subsp. nipposinica (L.H. Bailey) Hanelt var. linearifolia; ldh (A0A1A6GB48): LDH-1; isolated from Brassica rapa L. subsp. nipposinica (L.H. Bailey) Hanelt var. linearifolia) [Matoba 2014]
Natural substrates and products in Enterococcus mundtii: (S)-lactate + NAD+ <=> pyruvate + NADH + H+ [Matoba 2014]
Substrates and products in Enterococcus mundtii: substrate binding structure, overview. The side chain of the Arg171 residue of LDH-2 seems to be important for the binding of pyruvate, pointing toward the pyruvate-binding site [Matoba 2014]
Cofactors in Enterococcus mundtii: NAD+ [Matoba 2014]; NADH [Matoba 2014]; NADH (enzyme binding structure, overview) [Matoba 2014]
Activators (+) in Enterococcus mundtii: D-fructose-1,6-bisphosphate (enzyme binding structure, overview. The allosteric enzyme requires fructose-1,6-bisphosphate (FBP), an intermediate in the glycolysis pathway, for catalytic activities. FBP may play a role in stabilizing and maintaining the tetrameric structure) [Matoba 2014]; D-fructose-1,6-bisphosphate (the allosteric enzyme requires fructose-1,6-bisphosphate (FBP), an intermediate in the glycolysis pathway, for catalytic activities. FBP may play a role in stabilizing and maintaining the tetrameric structure) [Matoba 2014]
KM in Enterococcus mundtii: alternative allosteric regulation mechanism of an acidophilic L-lactate dehydrogenase, kinetic analysis of the recombinant enzyme, overview [Matoba 2014]; 0.11 mM for NADH (pH 7.5, temperature not specified in the publication, LDH-1, with 3 mM fructose-1,6-bisphosphate) [Matoba 2014]; 0.18 mM for NADH (pH 5.5, temperature not specified in the publication, LDH-1, with 3 mM fructose-1,6-bisphosphate) [Matoba 2014]; 0.2 mM for NADH (pH 5.5, temperature not specified in the publication, mutant D241N LDH-2, with 3 mM fructose-1,6-bisphosphate) [Matoba 2014]; 0.26 mM for NADH (pH 7.5, temperature not specified in the publication, mutant D241N LDH-2, with 3 mM fructose-1,6-bisphosphate) [Matoba 2014]; 0.41 mM for NADH (pH 5.5, temperature not specified in the publication, wild-type LDH-2, with 3 mM fructose-1,6-bisphosphate) [Matoba 2014]; 0.9 mM for NADH (pH 5.5, temperature not specified in the publication, mutant D241N LDH-2, without fructose-1,6-bisphosphate) [Matoba 2014]; 0.93 mM for pyruvate (pH 5.5, temperature not specified in the publication, LDH-1, with 3 mM fructose-1,6-bisphosphate) [Matoba 2014]; 0.93 mM for NADH (pH 7.5, temperature not specified in the publication, wild-type LDH-2, with 3 mM fructose-1,6-bisphosphate) [Matoba 2014]; 2.2 mM for pyruvate (pH 5.5, temperature not specified in the publication, wild-type LDH-2, with 3 mM fructose-1,6-bisphosphate) [Matoba 2014]; 2.3 mM for pyruvate (pH 5.5, temperature not specified in the publication, mutant D241N LDH-2, with 3 mM fructose-1,6-bisphosphate) [Matoba 2014]; 2.7 mM for pyruvate (pH 7.5, temperature not specified in the publication, wild-type LDH-2, with 3 mM fructose-1,6-bisphosphate) [Matoba 2014]; 3 mM for pyruvate (pH 7.5, temperature not specified in the publication, mutant D241N LDH-2, with 3 mM fructose-1,6-bisphosphate) [Matoba 2014]; 3.8 mM for pyruvate (pH 7.5, temperature not specified in the publication, LDH-1, with 3 mM fructose-1,6-bisphosphate) [Matoba 2014]; 15 mM for pyruvate (pH 5.5, temperature not specified in the publication, mutant D241N LDH-2, without fructose-1,6-bisphosphate) [Matoba 2014]
kcat in Enterococcus mundtii: 1300 s-1 for pyruvate (pH 7.5, temperature not specified in the publication, wild-type LDH-2, with 3 mM fructose-1,6-bisphosphate) [Matoba 2014]; 1500 s-1 for pyruvate (pH 7.5, temperature not specified in the publication, LDH-1, with 3 mM fructose-1,6-bisphosphate) [Matoba 2014]; 1600 s-1 for pyruvate (pH 5.5, temperature not specified in the publication, LDH-1, with 3 mM fructose-1,6-bisphosphate) [Matoba 2014]; 1800 s-1 for pyruvate (pH 5.5, temperature not specified in the publication, wild-type and mutant D241N LDH-2, with 3 mM fructose-1,6-bisphosphate) [Matoba 2014]; 1800 s-1 for pyruvate (pH 7.5, temperature not specified in the publication, mutant D241N LDH-2, with 3 mM fructose-1,6-bisphosphate) [Matoba 2014]
kcat/KM in Enterococcus mundtii: 15 mM-1 s-1 for pyruvate (pH 7.5, temperature not specified in the publication, mutant D241N LDH-2, without fructose-1,6-bisphosphate) [Matoba 2014]; 59 mM-1 s-1 for pyruvate (pH 5.5, temperature not specified in the publication, mutant D241N LDH-2, without fructose-1,6-bisphosphate) [Matoba 2014]; 200 mM-1 s-1 for NADH (pH 7.5, temperature not specified in the publication, mutant D241N LDH-2, without fructose-1,6-bisphosphate) [Matoba 2014]; 390 mM-1 s-1 for pyruvate (pH 7.5, temperature not specified in the publication, LDH-1, with 3 mM fructose-1,6-bisphosphate) [Matoba 2014]; 480 mM-1 s-1 for pyruvate (pH 7.5, temperature not specified in the publication, wild-type LDH-2, with 3 mM fructose-1,6-bisphosphate) [Matoba 2014]; 610 mM-1 s-1 for pyruvate (pH 7.5, temperature not specified in the publication, mutant D241N LDH-2, with 3 mM fructose-1,6-bisphosphate) [Matoba 2014]; 790 mM-1 s-1 for pyruvate (pH 5.5, temperature not specified in the publication, mutant D241N LDH-2, with 3 mM fructose-1,6-bisphosphate) [Matoba 2014]; 810 mM-1 s-1 for pyruvate (pH 5.5, temperature not specified in the publication, wild-type LDH-2, with 3 mM fructose-1,6-bisphosphate) [Matoba 2014]; 1200 mM-1 s-1 for NADH (pH 5.5, temperature not specified in the publication, mutant D241N LDH-2, without fructose-1,6-bisphosphate) [Matoba 2014]; 1400 mM-1 s-1 for NADH (pH 7.5, temperature not specified in the publication, wild-type LDH-2, with 3 mM fructose-1,6-bisphosphate) [Matoba 2014]; 1700 mM-1 s-1 for pyruvate (pH 5.5, temperature not specified in the publication, LDH-1, with 3 mM fructose-1,6-bisphosphate) [Matoba 2014]; 4400 mM-1 s-1 for NADH (pH 5.5, temperature not specified in the publication, wild-type LDH-2, with 3 mM fructose-1,6-bisphosphate) [Matoba 2014]; 6800 mM-1 s-1 for NADH (pH 7.5, temperature not specified in the publication, mutant D241N LDH-2, with 3 mM fructose-1,6-bisphosphate) [Matoba 2014]; 9000 mM-1 s-1 for NADH (pH 5.5, temperature not specified in the publication, LDH-1, with 3 mM fructose-1,6-bisphosphate) [Matoba 2014]; 9000 mM-1 s-1 for NADH (pH 5.5, temperature not specified in the publication, mutant D241N LDH-2, with 3 mM fructose-1,6-bisphosphate) [Matoba 2014]; 13000 mM-1 s-1 for NADH (pH 7.5, temperature not specified in the publication, LDH-1, with 3 mM fructose-1,6-bisphosphate) [Matoba 2014]
Function in Enterococcus mundtii: evolution (sequence identity between the Enterococcus mundtii LDH-1 and LDH-2 is 44.9%) [Matoba 2014]; physiological function (alternative allosteric regulation mechanism of an acidophilic L-lactate dehydrogenase, overview. LDH-1 mainly plays a role in L-lactate production in Enterococcus mundtii, while LDH-2 plays another, different role) [Matoba 2014]
Variants in Enterococcus mundtii: D241N (site-directed mutagenesis, the mutant hsows higher activity at pH above 5.5 compared to the wild-type enzyme) [Matoba 2014]; E60Q (site-directed mutagenesis, the mutant has a similar pH prodile as the wild-type) [Matoba 2014]
Subunits in Enterococcus mundtii: homotetramer (each monomer has one active site, and the tetramer has two allosteric sites, each of which is situated at the Y-axis interface between two monomers) [Matoba 2014]; secondary, tertiary, and quaternary structure analysis, and structure comparisons, overview.The subunit structure of L-LDH can be divided into N-terminal NADH-binding domain and C-terminal catalytic domain [Matoba 2014]
pH optimum in Enterococcus mundtii: detailed kinetic analysis of enzyme mutant D241N, done at pH 5.5 and pH 7.5 [Matoba 2014]; 5.5 [Matoba 2014]; 5.5 (maximal activity at pH 5.5 which gradually decreases with the increase of pH) [Matoba 2014]
pH range in Enterococcus mundtii: 4-7.5 (activity range, inactive at pH 8.0, profile overview) [Matoba 2014]; 4-7.5 (activity range, inactive at pH 8.0, profile overview. High level of activity between pH 4.0 and pH 7.5) [Matoba 2014]
Crystal structure in Enterococcus mundtii: purified recombinant wild-type enzyme, in apoform and in complex with fructose-1,6-bisphosphate and NADH, X-ray diffraction structure determination and analysis at 2.38 A and 2.30 A resolution, respectively, modelling [Matoba 2014]
Cloning in Enterococcus mundtii: gene ldh-1, DNA and amino acid sequence determinaation and analysis, sequence comparisons, recombinant expression in Escherichia coli [Matoba 2014]; gene ldh-2, DNA and amino acid sequence determinaation and analysis, sequence comparisons, recombinant expression in Escherichia coli [Matoba 2014]
Names used in Enterococcus mundtii: L-LDH [Matoba 2014]; LDH-1 [Matoba 2014]; LDH-2 [Matoba 2014]

References:
[Cameron 1994] Cameron, A.D.; Roper, D.I.; Moreton, K.M.; Muirhead, H.; Holbrook, J.J.; Wigley, D.B. Allosteric activation in Bacillus stearothermophilus lactate dehydrogenase investigated by an X-ray crystallographic analysis of a mutant designed to prevent tetramerization of the enzyme (1994), J. Mol. Biol., 238, 615-625.
[Zheng 2003] Zheng, Y.B.; Wang, Z.; Chen, B.Y.; Wang, X.C. Multiple effects of chemical reagent on enzyme: o-phthalaldehyde-induced inactivation, dissociation and partial unfolding of lactate dehydrogenase from pig heart (2003), Int. J. Biol. Macromol., 32, 191-197.
[Terlecki 2006] Terlecki, G.; Czapinska, E.; Rogozik, K.; Lisowski, M.; Gutowicz, J. Investigation of the interaction of pig muscle lactate dehydrogenase with acidic phospholipids at low pH (2006), Biochim. Biophys. Acta, 1758, 133-144.
[Ferrer 2005] Ferrer, S.; Silla, E.; Tunon, I.; Oliva, M.; Moliner, V.; Williams, I.H. Dependence of enzyme reaction mechanism on protonation state of titratable residues and QM level description: lactate dehydrogenase (2005), Chem. Commun. (Camb.), 2005, 5873-5875.
[Prachayasittikul 2006] Prachayasittikul, V.; Ljung, S.; Isarankura-Na-Ayudhya, C.; Buelow, L. NAD(H) recycling activity of an engineered bifunctional enzyme galactose dehydrogenase/lactate dehydrogenase (2006), Int. J. Biol. Sci., 2, 10-16.
[Flores 2005] Flores, H.; Ellington, A.D. A modified consensus approach to mutagenesis inverts the cofactor specificity of Bacillus stearothermophilus lactate dehydrogenase (2005), Protein Eng. Des. Sel., 18, 369-377.
[Svedruzic 2006] Svedruzic, Z.M.; Spivey, H.O. Interaction between mammalian glyceraldehyde-3-phosphate dehydrogenase and L-lactate dehydrogenase from heart and muscle (2006), Proteins, 63, 501-511.
[Waldvogel 1987] Waldvogel, S.; Weber, H.; Zuber, H. Structure and function of L-lactate dehydrogenase from thermophilic and mesophilic bacteria VII (1987), Biol. Chem. Hoppe-Seyler, 368, 1391-1399.
[Binay 2007] Binay, B.; Karagueler, N.G. Attempting to remove the substrate inhibition of L-lactate dehydrogenase from Bacillus stearothermophilus by site-directed mutagenesis (2007), Appl. Biochem. Biotechnol., 141, 265-272.
[Qiu 2007] Qiu, L.; Gulotta, M.; Callender, R. Lactate dehydrogenase undergoes a substantial structural change to bind its substrate (2007), Biophys. J., 93, 1677-1686.
[Terlecki 2007] Terlecki, G.; Czapi?ska, E.; Hotowy, K. Ultracentrifugation studies of the location of the site involved in the interaction of pig heart lactate dehydrogenase with acidic phospholipids at low pH. A comparison with the muscle form of the enzyme (2007), Cell. Mol. Biol. Lett., 12, 378-395.
[Yin 2007] Yin, Y.; Kirsch, J.F. Identification of functional paralog shift mutations: conversion of Escherichia coli malate dehydrogenase to a lactate dehydrogenase (2007), Proc. Natl. Acad. Sci. USA, 104, 17353-17357.
[Zhadin 2008] Zhadin, N.; Gulotta, M.; Callender, R. Probing the role of dynamics in hydride transfer catalyzed by lactate dehydrogenase (2008), Biophys. J., 95, 1974-1984.
[Deng 2008] Deng, H.; Brewer, S.; Vu, D.M.; Clinch, K.; Callender, R.; Dyer, R.B. On the pathway of forming enzymatically productive ligand-protein complexes in lactate dehydrogenase (2008), Biophys. J., 95, 804-813.
[Goto 2016] Goto, T.; Sugawara, K.; Nakamura, S.; Kidokoro, S.I.; Wakui, H.; Nunomura, W. Enzymatic and thermodynamic profiles of a heterotetramer lactate dehydrogenase isozyme in swine (2016), Biochem. Biophys. Res. Commun., 479, 860-867.
[Nie 2016] Nie, B.; Lodewyks, K.; Deng, H.; Desamero, R.Z.; Callender, R. Active-loop dynamics within the Michaelis complex of lactate dehydrogenase from Bacillus stearothermophilus (2016), Biochemistry, 55, 3803-3814.
[Matoba 2014] Matoba, Y.; Miyasako, M.; Matsuo, K.; Oda, K.; Noda, M.; Higashikawa, F.; Kumagai, T.; Sugiyama, M. An alternative allosteric regulation mechanism of an acidophilic L-lactate dehydrogenase from Enterococcus mundtii 15-1A (2014), FEBS open bio, 4, 834-847.
[Paventi 2017] Paventi, G.; Pizzuto, R.; Passarella, S. The occurrence of L-lactate dehydrogenase in the inner mitochondrial compartment of pig liver (2017), Biochem. Biophys. Res. Commun., 489, 255-261 .